Curated chemical-gene interactions, Comparative Toxicogenomics Database
Organism: organism not stated

Interactions in context:
- CYP3A4 protein results in increased chemical synthesis of the compound (PMID 20429590)

Compound: 10-hydroxywarfarin (MeSH C065719)
